# cysteine desulfurase
KEGG ortholog K04487
Symbol: iscS, NFS1
EC: 2.8.1.7

## Reactions catalysed
[Enzyme]-cysteine + L-Cysteine <=> [Enzyme]-S-sulfanylcysteine + L-Alanine (R07460)
L-Cysteine + [Protein]-L-cysteine <=> L-Alanine + [Protein]-S-sulfanyl-L-cysteine (R11528)
[Enzyme]-S-sulfanylcysteine + [Protein]-L-cysteine <=> [Enzyme]-cysteine + [Protein]-S-sulfanyl-L-cysteine (R11529)

## Pathways
Thiamine metabolism (map00730)
Metabolic pathways (map01100)
Biosynthesis of cofactors (map01240)
Sulfur relay system (map04122)

## Diseases
Combined oxidative phosphorylation deficiency (H00891)

## Functional classification
KEGG Orthology (KO) > Brite Hierarchies > Protein families: genetic information processing > Transfer RNA biogenesis
KEGG Orthology (KO) > Brite Hierarchies > Protein families: genetic information processing > Mitochondrial biogenesis
KEGG Orthology (KO) > Brite Hierarchies > Protein families: signaling and cellular processes > Prokaryotic defense system
Enzymes > 2. Transferases > 2.8  Transferring sulfur-containing groups > 2.8.1  Sulfurtransferases > 2.8.1.7  cysteine desulfurase
Transfer RNA biogenesis > Eukaryotic type > tRNA modification factors > Thiolation factors
Transfer RNA biogenesis > Prokaryotic type > tRNA modification factors > Thiolation factors
Mitochondrial biogenesis > Mitochondrial quality control factors > Regulator of mitochondrial biogenesis > Proteins involved in Fe-S cluster biogenesis
Prokaryotic defense system > DNA phosphothiolation system > Sulfur modification proteins

## Genes in model organisms
Homo sapiens (human): NFS1
Mus musculus (house mouse): Nfs1
Drosophila melanogaster (fruit fly): Nfs1
Caenorhabditis elegans (nematode): nfs-1
Saccharomyces cerevisiae (budding yeast): NFS1
Arabidopsis thaliana (thale cress): NFS1
Escherichia coli K-12 MG1655: iscS
Bacillus subtilis subsp. subtilis 168: iscS, nifS
Rattus norvegicus (rat): Nfs1
Danio rerio (zebrafish): nfs1
Schizosaccharomyces pombe (fission yeast): nfs1
Oryza sativa japonica (Japanese rice): 4346775
Mycobacterium tuberculosis H37Rv: iscS
Pseudomonas aeruginosa PAO1: PA2062, iscS
Synechocystis sp. PCC 6803: nifS

## Cross-references
COG: COG1104
GO: 0031071

## References
Marelja Z et al. A novel role for human Nfs1 in the cytoplasm: Nfs1 acts as a sulfur donor for MOCS3, a protein involved in molybdenum cofactor biosynthesis. J Biol Chem 283:25178-85 (2008) doi:10.1074/jbc.M804064200
Kambampati R and Lauhon CT. Evidence for the transfer of sulfane sulfur from IscS to ThiI during the in vitro biosynthesis of 4-thiouridine in Escherichia coli tRNA. J Biol Chem 275:10727-30 (2000) doi:10.1074/jbc.275.15.10727
Kato S et al. Gene cloning, purification, and characterization of two cyanobacterial NifS homologs driving iron-sulfur cluster formation. Biosci Biotechnol Biochem 64:2412-9 (2000) PMID:11193410 [Synechocystis]
Jaschkowitz K and Seidler A. Role of a NifS-like protein from the cyanobacterium Synechocystis PCC 6803 in the maturation of FeS proteins. Biochemistry 39:3416-23 (2000) PMID:10727236 [Synechocystis]
